# References for The Menadione (MEN) Family (TC 1.D.287)

Monteiro, J.P., A.F. Martins, C. Nunes, C.M. Morais, M. LĂșcio, S. Reis, T.J. Pinheiro, C.F. Geraldes, P.J. Oliveira, and A.S. Jurado. (2013). A biophysical approach to menadione membrane interactions: relevance for menadione-induced mitochondria dysfunction and related deleterious/therapeutic effects. Biochim. Biophys. Acta. 1828: 1899-1908.